Text mining of the figure suggests these Homo sapiens genes: TCP1, CCT2, SDC1, PC

Caption: An updated metabolic pathway for the biosynthesis of PE and PC in Arabidopsis. A critical step in PC biosynthesis is methylation of PEtn to produce PCho, catalyzed by PMT1, PMT2, and PMT3. AAPT, aminoalcohol aminophosphotransferase; CCT, CTP:phosphorylcholine cytidylyltransferase; CDP-Cho, cytidine diphosphocholine; CDP-Etn, cytidine diphosphoethanolamine; CEK, choline/ethanolamine kinase; Cho, choline; Etn, ethanolamine; PC, phosphatidylcholine; PCho, phosphocholine; PE, phosphatidylethanolamine; PECP1, phosphoethanolamine/phosphocholine phosphatase 1; PECT1, CTP:phosphorylethanolamine cytidylyltransferase 1; PEtn, phosphoethanolamine; PMT, S-adenosylmethionine:phospho-base N-methyltransferase; PS2, phosphate starvation-induced gene 2; Ser, serine; SDC1, Serine decarboxylase 1.
Paper: A Methyltransferase Trio Essential for Phosphatidylcholine Biosynthesis and Growth. Yu-chi Liu, et al. Plant Physiol. 2019 Feb;179(2):433-445. PMC6426410, Figure 9
Pathway figure: An updated metabolic pathway for the biosynthesis of PE and PC in Arabidopsis
